Caption: Cellular PRRs: Toll and Imd pathways. (Left) a schematic view of fungine and Gram-positive bacteria stimulation of Toll pathway; the intracellular signal transduction involves adaptor proteins as MyD88, Tube and the serine/threonine protein kinase Pelle. Upon activation, Toll receptor-adaptor complex signals to a latent transcriptional factor, belonging to the NF-kB-Rel family, NF-kB factor is normally complexed to an inhibitor protein (IkB-like) named Cactus. The Toll signaling induces the degradation of Cactus and dissociation from Rel family proteins (Dorsal and Dif). Dif, a member of NF-kB-like proteins, seems to be the main transactivator factor responsible for antifungal and anti-Gram positive bacterial defenses. Dif translocates into the nucleus and switches on many AMPs (antimicrobial peptides) genes, probably several hundred, that in concert contribute to challenge microbial infection. (Right) the Imd pathway stimulated by Gram negative bacteria. The Imd gene encodes a 25 kDa protein with a death domain, the protein acts upstream of an adaptor protein named FADD; furthermore, for a full activation, a caspase-8 like protein is required (Dredd). Dredd can directly activate REL protein (Relish). Finally, Rel domain after cleavage, moves to the nucleus and activates AMPs genes. Otherwise, Relish can be phosphorylated by IKK signaling complex, which is itself activated by Tak1 (a MAP kinase) interacting downstream of Imd/FADD.
Paper: Nematobacterial Complexes and Insect Hosts: Different Weapons for the Same War. Maurizio Francesco Brivio, et al. Insects. 2018 Sep;9(3):117. PMC6164499, F4
Pathway figure: Cellular PRRs: Toll and Imd pathways
